One subsystem of OptFlux repository model iFap484, a genome-scale metabolic model of Faecalibacterium prausnitzii: 1 reaction.

Boundary reactions, boundary, closed by default: Uracil_C4H4N2O2.

Subsystem: uracil/Exchange